ENTHD1
Organism: Homo sapiens
Identifier: Q8IYW4
Protein name: ENTH domain-containing protein 1

Regulation collected from pathway and interaction resources:
- AR (Androgen receptor) regulates transcription of ENTHD1 [HTRIdb; PMID 20610535]
- FOXP3 (Forkhead box protein P3) regulates transcription of ENTHD1 [HTRIdb; PMID 20554955]
- Binding partners, no direction known: SNAPIN [HINT, HuRI, IntAct; PMID 33961781, 32296183]

Intercellular roles and location: intracellular